Complex: SCRIB-NOS1AP-VANGL1 complex
Species: Homo sapiens
Database: CORUM
Description: NOS1AP colocalizes with both SCRIB and VANGL1 along cellular protrusions in metastatic breast cancer cells, but does not colocalize with either SCRIB or VANGL1 at cell junctions in normal breast cells. SCRIB, NOS1AP and VANGL1 regulate the migration of human breast cancer cells.
Functions: establishment or maintenance of cell polarity; cell migration; lamellipodium
Disease: The data point to the relevance of NOS1AP and SCRIB protein complexes in breast cancer.
Cell line: MDA-MB-231 breast cancer cells
Purification: fluorescence microscopy; anti tag coimmunoprecipitation
Reference: PMID 22179838

Subunits (3):
- NOS1AP (nitric oxide synthase 1 adaptor protein): Carboxyl-terminal PDZ ligand of neuronal nitric oxide synthase protein
- SCRIB (scribble planar cell polarity protein): Protein scribble homolog
- VANGL1 (VANGL planar cell polarity protein 1): Vang-like protein 1
